N-hexadecanoyl-(4R)-hydroxysphinganine (cpd40210) in ModelSEED biochemistry

formula C34H69NO4, charge 0; SMILES CCCCCCCCCCCCCCCC(=O)N[C@@H](CO)[C@H](O)[C@H](O)CCCCCCCCCCCCCC; InChIKey IVBULNXGVIHEKN-MVIDNBQJSA-N

Synonyms: Cer(t18:0/16:0); N-(hexadecanoyl)-4R-hydroxysphinganine; N-(hexadecanoyl)-phytoceramide; N-(palmitoyl)-phytoceramide; N-[(2S,3S,4R)-1,3,4-trihydroxyoctadecan-2-yl]hexadecanamide

ChEBI 65107

Formed in:
- Palmitoyl-CoA + Phytosphingosine <=> CoA + H+ + N-hexadecanoyl-(4R)-hydroxysphinganine (rxn55582)
Consumed in:
- H2O + N-hexadecanoyl-(4R)-hydroxysphinganine <=> Palmitate + Phytosphingosine (rxn50234)
- a 1,2-diacyl-sn-glycero-3-phosphocholine + N-hexadecanoyl-(4R)-hydroxysphinganine <=> a 1,2-diacyl-sn-glycerol + N-hexadecanoyl-(4R)-hydroxysphinganine-phosphocholine (rxn51488)
- a 1,2-diacyl-sn-glycero-3-phosphoethanolamine + N-hexadecanoyl-(4R)-hydroxysphinganine <=> a 1,2-diacyl-sn-glycerol + N-hexadecanoyl-(4R)-hydroxysphinganine-1-phosphoethanolamine (rxn51489)